Organism: Homo sapiens

Ligands in cell-cell communication lists:
- HLA-A (HLA class I histocompatibility antigen, A alpha chain): listed by ConnectomeDB2025, ICELLNET v2; HLA recognition: KIR; PMID 24550293
- HLA-C (HLA class I histocompatibility antigen, C alpha chain): listed by Cellinker (via LIANA), ICELLNET v2; HLA recognition: KIR; PMID 28916719

Receptor: KIR2DS2
Protein name: Killer cell immunoglobulin-like receptor 2DS2